POSTN (Homo sapiens): relations recorded in Comparative Toxicogenomics Database
This database curates links between chemicals and genes. Its gene-to-gene pairs are inferred by rule, often only because both genes are linked to the same chemical, so the cited papers may not show a direct effect.

POSTN changes the state of AKT1 [PMID 33010222]; VEGFA [PMID 23728938].
POSTN controls expression of ACTA2 [PMID 33010222]; CDH1 [PMID 33010222]; GPT [PMID 32344006]; ICAM1 [PMID 32344006]; MMP2 [PMID 33010222]; VCAM1 [PMID 32344006]; VEGFA [PMID 23728938]; VIM [PMID 33010222].
POSTN has its expression controlled by NOG [PMID 27188386]; TGFB1 [PMID 33010222].
POSTN has its state changed by ABCB1 [PMID 25728017, 28903495]; ALAD [PMID 16341691, 19515364, 20510440, 28903495, 30025905, 30081045]; ALDH2 [PMID 28212632, 28903495]; BACH1 [PMID 28903495, 36096218]; GCLM [PMID 25728017, 28903495]; GSTT1 [PMID 25728017, 28903495]; HECTD4 [PMID 28212632, 28903495]; MT2A [PMID 22005883, 28903495]; MYL2 [PMID 28212632, 28903495]; SLC10A1 [PMID 27129696, 32209977]; SLC11A2 [PMID 25483413, 28903495]; SLC4A7 [PMID 17687451, 28903495]; STIM1 [PMID 24953315, 28903495]; TRPC1 [PMID 24953315, 28903495]; VDR [PMID 19515364, 20692022, 23433214, 28903495].
POSTN is affected by 17beta-estradiol [PMID 21795739]; 2,3,7,8-tetrachlorodibenzodioxine [PMID 34747641, 36370075]; 2-(2-amino-3-methoxyphenyl)chromen-4-one [PMID 23728938]; 4,4'-sulfonyldiphenol [PMID 31601247]; Arsenic Trioxide [PMID 26705709]; Bisphenol B [PMID 34186270]; Copper [PMID 24690739]; Curcumol [PMID 32344006]; Gamabufogenin [PMID 33010222]; N-acetyl-L-cysteine [PMID 32947957]; Phosphorus [PMID 17715259]; Selenium [PMID 19244175]; aflatoxin B1 [PMID 20106945, 22100608]; all-trans-retinoic acid [PMID 21934132]; benzo[a]pyrene [PMID 21964900, 22209252, 22316170, 27901495, 32234424]; bisphenol A [PMID 12075121, 25181051, 30816183, 34186270, 34947998, 36232920]; bisphenol F [PMID 34186270]; cadmium atom [PMID 29741670]; calcium dichloride [PMID 25824407]; curcumin [PMID 21594647]; cytarabine [PMID 21198554]; dexamethasone [PMID 25047013]; dioxygen [PMID 23728938]; disulfiram [PMID 24690739]; dorsomorphin [PMID 27188386].
POSTN is affected by doxorubicin [PMID 17888722, 19915844, 28940058, 29803840, 36227756]; entinostat [PMID 26272509, 27188386]; etoposide [PMID 29397400]; fluorescein 5-isothiocyanate; fulvestrant [PMID 31601247]; ivermectin [PMID 32959892]; lead(0) [PMID 28903495]; losartan [PMID 21641384, 32947957]; mercury dibromide [PMID 27188386]; mono(2-ethylhexyl) phthalate [PMID 36695872]; nickel atom [PMID 24768652, 25583101]; nickel sulfate [PMID 22714537]; paclitaxel [PMID 19682730]; paracetamol [PMID 21420995, 29067470]; paricalcitol [PMID 17715259]; perfluorooctane-1-sulfonic acid [PMID 27153767]; phenobarbital [PMID 19084549]; phenylmercury acetate [PMID 26272509, 27188386]; potassium chromate [PMID 22714537]; raloxifene hydrochloride [PMID 32947957]; rofecoxib [PMID 17070997]; sodium arsenite [PMID 22714537]; sunitinib [PMID 31533062]; trichostatin A [PMID 24935251, 26272509, 27188386]; triclosan [PMID 30510588].
POSTN is affected by valproic acid [PMID 23179753, 24383497, 24896083, 24935251, 26272509, 27188386 and 1 more].